Compound: Phenkapton
KEGG compound C19010

Properties
* Formula: C11H15Cl2O2PS3
* Exact mass: 375.9349
* Mol weight: 377.3104

Classification
* Pesticides > Obsolete pesticides > Insecticides > Organophosphorus insecticides

Cross-references
* CAS: 2275-14-1
* PubChem: 124489682
* ChEBI: 82144
